A KEGG ortholog group

## Reactions catalysed
  CoA + H2O <=> Pantetheine 4'-phosphate + Adenosine 3',5'-bisphosphate (R10747)

## Pathways
  Carbapenem biosynthesis (map00332)
  Biosynthesis of secondary metabolites (map01110)

## Functional classification
  Enzymes > 3. Hydrolases > 3.6  Acting on acid anhydrides > 3.6.1  In phosphorus-containing anhydrides > 3.6.1.77  this ortholog

The ortholog described above: coenzyme A diphosphatase
KEGG ortholog K18568
Symbol: thnR
EC: 3.6.1.77

## Cross-references
  COG: COG0494
  GO: 0010945

## References
  Freeman MF et al. Four enzymes define the incorporation of coenzyme A in thienamycin biosynthesis. Proc Natl Acad Sci U S A 105:11128-33 (2008) doi:10.1073/pnas.0804500105
